3-amino-1,4-dimethyl-5H-pyrido(4,3-b)indole
Rattus norvegicus, Comparative Toxicogenomics Database, MeSH C019132

3-amino-1,4-dimethyl-5H-pyrido(4,3-b)indole results in decreased activity of protein:
- Ddc, Th (PMID 2904812)

3-amino-1,4-dimethyl-5H-pyrido(4,3-b)indole results in increased cleavage of protein:
- Parp1 (PMID 11999409)

3-amino-1,4-dimethyl-5H-pyrido(4,3-b)indole results in decreased expression of mRNA:
- Th (PMID 8103199)

3-amino-1,4-dimethyl-5H-pyrido(4,3-b)indole results in increased expression of mRNA:
- Th (PMID 8103199)

Interactions in context:
- 3-amino-1,4-dimethyl-5H-pyrido(4,3-b)indole results in increased cleavage of and results in increased activity of CASP3 protein (PMID 11999409)
- Methylcholanthrene inhibits the reaction [3-amino-1,4-dimethyl-5H-pyrido(4,3-b)indole results in increased cleavage of and results in increased activity of CASP3 protein] (PMID 11999409)
- [[Methylcholanthrene results in increased expression of CYP1A1 protein] co-treated with [Methylcholanthrene results in increased expression of CYP1A2 protein]] results in decreased susceptibility to 3-amino-1,4-dimethyl-5H-pyrido(4,3-b)indole (PMID 11999409)
- Methylcholanthrene inhibits the reaction [3-amino-1,4-dimethyl-5H-pyrido(4,3-b)indole results in increased cleavage of PARP1 protein] (PMID 11999409)

Effects on cell and tissue processes:
- 3-amino-1,4-dimethyl-5H-pyrido(4,3-b)indole results in increased apoptotic DNA fragmentation, in Hepatocytes, Cells, Cultured (PMID 11999409)
- Methylcholanthrene inhibits the reaction [3-amino-1,4-dimethyl-5H-pyrido(4,3-b)indole results in increased apoptotic DNA fragmentation], in Hepatocytes, Cells, Cultured (PMID 11999409)
- 3-amino-1,4-dimethyl-5H-pyrido(4,3-b)indole results in increased apoptotic process, in Hepatocytes, Cells, Cultured (PMID 11999409)
- Methylcholanthrene inhibits the reaction [3-amino-1,4-dimethyl-5H-pyrido(4,3-b)indole results in increased apoptotic process], in Hepatocytes, Cells, Cultured (PMID 11999409)
- [[Methylcholanthrene results in increased expression of CYP1A1 protein] co-treated with [Methylcholanthrene results in increased expression of CYP1A2 protein]] inhibits the reaction [3-amino-1,4-dimethyl-5H-pyrido(4,3-b)indole results in increased apoptotic process], in Hepatocytes, Cells, Cultured (PMID 11999409)
